Aspartokinase 1, chloroplastic (AK1, UniProt Q9LYU8)

Organism: Arabidopsis thaliana
EC: 2.7.2.4

Reactions catalysed:
L-Aspartic acid + Adenosine triphosphate => L-Aspartyl-4-phosphate + Adenosine diphosphate

Function:
Involved in the first step of essential amino acids lysine, threonine, methionine and isoleucine synthesis via the aspartate-family pathway.